Synthesis of CNT@CoS/NiCo Layered Double Hydroxides with Hollow Nanocages to Enhance Supercapacitors Performance
Synthesis of CNT@CoS/NiCo Layered Double Hydroxides with Hollow Nanocages to Enhance Supercapacitors Performance. Xiaoming Yue, et al. Nanomaterials (Basel). 2022 Oct;12(19):3509. PMC9565481, F1

Proposed synthesis pathway of CNT@CoS/NiCo-LDH.
